# ARX (aristaless related homeobox)

Organism: Homo sapiens
Source: PhosphoSitePlus regulatory sites

Modified sites with a known effect (1):
- S174 phosphorylation: VSISRSKsYRENGAP | function: activity, induced; molecular association, regulation; intracellular localization | process: transcription, induced | protein binding: PICK1 (induced) | PMID 30419043

Protein type: Cancer Testis Antigen (CTA); DNA-binding
UniProt: Q96QS3
